alpha-pinene
Uraba lugens, Comparative Toxicogenomics Database, MeSH C005451

Effects on cell and tissue processes:
- [alpha-pinene results in increased sensory perception of chemical stimulus] which results in increased positive regulation of neuronal action potential, in Sensilla, Olfactory Receptor Neurons (PMID 25937382)
- alpha-pinene results in increased sensory perception of chemical stimulus, in Sensilla, Olfactory Receptor Neurons (PMID 25937382)
